Organism: Geobacter sp. (strain M21)

Sub-pathway: menaquinol from 1,4-dihydroxy-2-naphthoate
Step 2 of 2: Ubiquinone/menaquinone biosynthesis C-methyltransferase UbiE, gene ubiE (GM21_3367), UniProt C6E4U6, EC 2.1.1.163, 2.1.1.201
  a 2-demethylmenaquinol + S-adenosyl-L-methionine = a menaquinol + S-adenosyl-L-homocysteine + H(+) [RHEA:42640]
  a 2-methoxy-6-(all-trans-polyprenyl)benzene-1,4-diol + S-adenosyl-L-methionine = a 5-methoxy-2-methyl-3-(all-trans-polyprenyl)benzene-1,4-diol + S-adenosyl-L-homocysteine + H(+) [RHEA:28286]
  Evidence for the pathway: by sequence model

Pathway: menaquinone biosynthesis (quinol/quinone metabolism) in Geobacter sp. (strain M21).
